proteasome alpha subunit
KEGG ortholog K03432
Symbol: psmA, prcA
EC: 3.4.25.1

## Pathways
  Proteasome (map03050)

## Functional classification
  KEGG Orthology (KO) > Brite Hierarchies > Protein families: metabolism > Peptidases and inhibitors
  KEGG Orthology (KO) > Brite Hierarchies > Protein families: genetic information processing > Proteasome
  Enzymes > 3. Hydrolases > 3.4  Acting on peptide bonds (peptidases) > 3.4.25  Threonine endopeptidases > 3.4.25.1  proteasome endopeptidase complex
  Peptidases and inhibitors > Threonine peptidases > Family T1: proteasome family
  Proteasome > Prokaryotic proteasome > Core particles (20S proteasome)

## Genes in model organisms
  Mycobacterium tuberculosis H37Rv: prcA

## Cross-references
  COG: COG0638

## References
  Nagy I et al. The 20S proteasome of Streptomyces coelicolor. J Bacteriol 180:5448-53 (1998) PMID:9765579
  Yamada S et al. Archaeal proteasomes effectively degrade aggregation-prone proteins and reduce cellular toxicities in mammalian cells. J Biol Chem 281:23842-51 (2006) doi:10.1074/jbc.M601274200
